KIFAP3 (Homo sapiens): relations recorded in Comparative Toxicogenomics Database
Gene-to-gene relations here were derived automatically, often by joining two papers through a shared chemical. They need not mean that one gene acts on the other.

KIFAP3 has its expression controlled by NOG [PMID 27188386].
KIFAP3 is affected by (-)-epigallocatechin 3-gallate [PMID 22079256]; 5-aza-2'-deoxycytidine [PMID 23300844]; Arsenic [PMID 25304211]; FR900359 [PMID 37730182]; aflatoxin B1 [PMID 27153756]; all-trans-retinoic acid [PMID 21934132, 33167477]; auramine O [PMID 28722353]; bisphenol A [PMID 31601247]; calcitriol [PMID 16002434]; chromium(6+) [PMID 30690063]; cisplatin [PMID 23300844, 27392435]; cyclosporin A [PMID 25562108]; dorsomorphin [PMID 27188386]; doxorubicin [PMID 29803840]; methylmercury chloride [PMID 28001369]; nickel sulfate [PMID 22714537]; panobinostat [PMID 26272509, 27188386]; paracetamol [PMID 21420995, 33387578]; potassium chromate [PMID 22079256, 22714537]; quercetin [PMID 21632981, 35688186]; sunitinib [PMID 31533062]; trichostatin A [PMID 24935251, 26272509, 27188386]; urethane [PMID 28818685]; valproic acid [PMID 23179753, 24383497, 24935251, 26272509, 27188386].